Pathway: polypeptide chain elongation
Organism: Buchnera aphidicola subsp. Acyrthosiphon pisum (strain APS) (Acyrthosiphon pisum symbiotic bacterium)

Class: Protein biosynthesis

Member: Elongation factor P, gene efp (BU020), UniProt P57133
  Location: Cytoplasm
  Function: Involved in peptide bond synthesis. Alleviates ribosome stalling that occurs when 3 or more consecutive Pro residues or the sequence PPG is present in a protein, possibly by augmenting the peptidyl transferase activity of the ribosome. Modification of Lys-34 is required for alleviation.
  Evidence for the pathway: by sequence model
